OR4S2 (olfactory receptor, family 4, subfamily S, member 2)
Signalling relations curated in SPIKE. Organism: Homo sapiens.

Member of: Olfactory receptors-F4 (family)